Pathway figure: A simplified diagram of the crassulacean acid metabolism (CAM) photosynthetic pathway including key enzymes, regulatory proteins, and transporters of the C4cycle
Paper: Laying the Foundation for Crassulacean Acid Metabolism (CAM) Biodesign: Expression of the C4 Metabolism Cycle Genes of CAM in Arabidopsis. Sung Don Lim, et al. Front Plant Sci. 2019;10:101. PMC6378705, F1

Caption: A simplified diagram of the crassulacean acid metabolism (CAM) photosynthetic pathway including key enzymes, regulatory proteins, and transporters of the C4cycle. Key metabolites and transporters: glucose-6-phosphate (G6P), malate (MAL), phosphoenolpyruvate (PEP), beta-carbonic anhydrase (BCA), phosphoenolpyruvate carboxylase (PEPC), PEPC kinase (PPCK), NAD(P) malate dehydrogenase (NAD(P)-MDH), ribulose-1,5-bisphosphate carboxylase/oxygenase (RUBISCO), NADP-dependent malic enzyme (NADP-ME), pyruvate orthophosphate dikinase (PPDK), PPDK regulatory protein (PPDK-RP), PEP carboxykinase (PEPCK), tonoplast dicarboxylate transporter (tDT), aluminum-activated malate transporter (ALMT), vacuolar ATPase (V-ATPase), and vacuolar pyrophosphatase (V-PPiase). Red (cytosol), green (chloroplast), and purple (mitochondria) colors indicate the predicted or experimentally validated subcellular localization of each enzyme or regulatory protein fusion in this study.
